HSD11B1: pathway-derived functional interactions
Reactome functional interaction network. Organism: Homo sapiens.

HSD11B1 is acted on by [expression control] PPARD.